Proansamitocin (cpd08957) in ModelSEED biochemistry

formula C25H33NO6, charge 0, mass 443.0; SMILES CO[C@@H]1/C=C/C=C(\C)Cc2cc(O)cc(c2)NC(=O)C[C@H](O)/C(C)=C/[C@H](C)[C@@H](O)CC1=O; InChIKey YGIOUPVSUFMGBC-DTHPZREMSA-N

KEGG C12177; MetaCyc CPD-21936

Formed in:
- octaketide-[ansamitomycin PKS] <=> Proansamitocin + Polyketide-ACP-Proteins (rxn57645)
Consumed in:
- Proansamitocin <=> 19-Chloroproansamitocin (rxn16692)
- O2 + H+ + Cl- + FADH2 + Proansamitocin => 2 H2O + FAD + 19-Chloroproansamitocin (rxn60228)